Anaerobic glycerol-3-phosphate dehydrogenase complex
Organism: Escherichia coli K-12
Complex Portal accession: CPX-4841
Also called: G3P dehydrogenase; sn-glycerol-3-phosphate:(acceptor) 2-oxidoreductase complex; GlpABC

Catalyses the oxidation of glycerol-3-phosphate to dihyroxyacetone phosphate using fumarate or nitrate as an electron acceptor. GlpABC is a respiratory enzyme. Anaerobic growth of E. coli with glycerol and fumarate induces expression of anaerobic glycerol-3-phosphate dehydrogenase and fumarate reductase and is associated with proton translocation and the generation of a proton motive force.

Gene Ontology: glycerol-3-phosphatase activity (GO:0043136); glycerol-3-phosphate dehydrogenase complex (GO:0009331); glycerol-3-phosphate catabolic process (GO:0046168); anaerobic respiration (GO:0009061)

Components:
1. FAD(3-) (CHEBI:57692)
2. FMN(3-) (CHEBI:58210)
3. glpC (Anaerobic glycerol-3-phosphate dehydrogenase subunit C, UniProt P0A996)
4. glpA (Anaerobic glycerol-3-phosphate dehydrogenase subunit A, UniProt P0A9C0)
5. glpB (Anaerobic glycerol-3-phosphate dehydrogenase subunit B, UniProt P13033)

EC: 1.1.5.3
Rhea reactions: RHEA:18977
Evidence: biological system reconstruction evidence based on inference from background scientific knowledge used in manual assertion (ECO:0005547)